Organism: Methanosarcina acetivorans (strain ATCC 35395 / DSM 2834 / JCM 12185 / C2A)

Member: Probable deoxyhypusine synthase 1, gene dys1 (MA_0968), UniProt Q8TS38, EC 2.5.1.46
  [eIF5A protein]-L-lysine + spermidine = [eIF5A protein]-deoxyhypusine + propane-1,3-diamine [RHEA:33299]
  Cofactors: NAD(+)
  Function: Catalyzes the NAD-dependent oxidative cleavage of spermidine and the subsequent transfer of the butylamine moiety of spermidine to the epsilon-amino group of a specific lysine residue of the eIF-5A precursor protein to form the intermediate deoxyhypusine residue.
Member: Probable deoxyhypusine synthase 2, gene dys2 (MA_3013), UniProt Q8TLM3, EC 2.5.1.46
  [eIF5A protein]-L-lysine + spermidine = [eIF5A protein]-deoxyhypusine + propane-1,3-diamine [RHEA:33299]
  Cofactors: NAD(+)

Pathway: eIF5A hypusination (protein modification) in Methanosarcina acetivorans (strain ATCC 35395 / DSM 2834 / JCM 12185 / C2A).
